ABCG subfamily
Organism: Homo sapiens
Source: scConnect, family

Members (5):
- ABCG1, ABCG2, ABCG4, ABCG5, ABCG8